# GATB
Organism: Homo sapiens

Complexes listed under this subunit:
- HT_SC_Cluster387: GATB, QRSL1 [Compleat]
- GATB-GATC-QRSL1 complex: GATC, GATB, QRSL1 [CORUM, Compleat, ComplexPortal, hu.MAP2, hu.MAP3; PMID 14755292, 19805282]